MNXR138229: Dihydroxyacetone phosphate acyltransferase

Reaction: Acyl-dihydroxyacetone phosphate + CoA = Rtotalcoa c + dihydroxyacetone phosphate
Not balanced or not checked.
Compounds:
- Acyl-dihydroxyacetone phosphate (MNXM163268; biggM:adhap_cho)
- CoA (MNXM727276; chebi:57287), C21H32N7O16P3S, charge -4, SMILES CC(C)(COP(=O)([O-])OP(=O)([O-])OC[C@H]1O[C@@H](N2C=NC3=C2N=CN=C3N)[C@H](O)[C@@H]1OP(=O)([O-])[O-])[C@@H](O)C(=O)NCCC(=O)NCCS
- Rtotalcoa c (MNXM4801; biggM:Rtotalcoa), C22H31N7O17P3S*, charge -4, SMILES [*]C(=O)SCCNC(=O)CCNC(=O)[C@H](O)C(C)(C)COP(=O)([O-])OP(=O)([O-])OC[C@H]1O[C@@H](N2C=NC3=C2N=CN=C3N)[C@H](O)[C@@H]1OP(=O)([O-])[O-]
- dihydroxyacetone phosphate (MNXM77; chebi:57642), C3H5O6P, charge -2, SMILES O=C(CO)COP(=O)([O-])[O-]

The same reaction in each source database:
- BiGG DHAPA_cho (Dihydroxyacetone phosphate acyltransferase): Coenzyme A + Acyl-dihydroxyacetone phosphate = Dihydroxyacetone phosphate + Rtotalcoa c
- BiGG DHAPAx_cho (Dihydroxyacetone phosphate acyltransferase): Coenzyme A + Acyl-dihydroxyacetone phosphate = Rtotalcoa c + Dihydroxyacetone phosphate
